MNXR198190: reaction in the MetaNetX namespace

Reaction: UDP + cyanidin 3-O-rutinoside = UDP-beta-L-rhamnose + cyanidin 3-O-beta-D-glucoside
Mass and charge balanced.
Compounds:
- UDP (MNXM1102128; chebi:58223), C9H11N2O12P2, charge -3, SMILES O=C1C=CN([C@@H]2O[C@H](COP(=O)([O-])OP(=O)([O-])[O-])[C@@H](O)[C@H]2O)C(=O)N1
- cyanidin 3-O-rutinoside (MNXM1363888; chebi:58546), C27H30O15, charge 0, SMILES C[C@@H]1O[C@@H](OC[C@H]2O[C@@H](OC3=C(C4=CC(O)=C(O)C=C4)[O+]=C4C=C(O)C=C([O-])C4=C3)[C@H](O)[C@@H](O)[C@@H]2O)[C@H](O)[C@H](O)[C@H]1O
- UDP-beta-L-rhamnose (MNXM1104675; chebi:83836), C15H22N2O16P2, charge -2, SMILES C[C@@H]1O[C@H](OP(=O)([O-])OP(=O)([O-])OC[C@H]2O[C@@H](N3C=CC(=O)NC3=O)[C@H](O)[C@@H]2O)[C@H](O)[C@H](O)[C@H]1O
- cyanidin 3-O-beta-D-glucoside (MNXM1371015; chebi:77857), C21H19O11, charge -1, SMILES [O-]C1=CC2=[O+]C(C3=CC(O)=C(O)C=C3)=C(O[C@@H]3O[C@H](CO)[C@@H](O)[C@H](O)[C@H]3O)C=C2C([O-])=C1
EC numbers: 2.4.1; 2.4.1.-

The same reaction in each source database:
- KEGG R06818: Cyanidin 3-O-glucoside + UDP-L-rhamnose <=> Cyanidin 3-O-rutinoside + UDP
- MetaCyc RXN-15355: UDP-beta-L-rhamnose + cyanidin-3-O-beta-D-glucoside => cyanidin-3-O-rutinoside + UDP
- MetaCyc RXN-5062: UDP-beta-L-rhamnose + cyanidin-3-O-beta-D-glucoside => cyanidin 3-O-rhamnosylglucoside + UDP
